Reaction: 4,8-dimethylnonanoyl-CoA [side 1] = 4,8-dimethylnonanoyl-CoA [side 2]
Mass and charge balanced. Transport between compartments.
Compounds:
- 4,8-dimethylnonanoyl-CoA (MNXM1104447; chebi:77061), C32H52N7O17P3S, charge -4, SMILES CC(C)CCCC(C)CCC(=O)SCCNC(=O)CCNC(=O)[C@H](O)C(C)(C)COP(=O)([O-])OP(=O)([O-])OC[C@H]1O[C@@H](N2C=NC3=C2N=CN=C3N)[C@H](O)[C@@H]1OP(=O)([O-])[O-]

The same reaction in each source database:
- BiGG: 4,8 dimethylnonanoyl-CoA [peroxisome] = 4,8 dimethylnonanoyl-CoA [cytosol]
- VMH: 4,8 dimethylnonanoyl-CoA [cytosol] => 4,8 dimethylnonanoyl-CoA [peroxisome]

Names: Sterol carrier protein 2

Source identifiers: BiGG SCP22x, VMH SCP22x
MetaNetX MNXR104294
